MNXR107110: dimethylallyl-diphosphate:isopentenyl-diphosphate dimethylallylcistransferase

Reaction: diphosphate + neryl diphosphate = dimethylallyl diphosphate + isopentenyl diphosphate
Mass and charge balanced.
Compounds:
- diphosphate (MNXM11; chebi:33019), HO7P2, charge -3, SMILES [H]OP(=O)([O-])OP(=O)([O-])[O-]
- neryl diphosphate (MNXM1580; chebi:57665), C10H17O7P2, charge -3, SMILES CC(C)=CCC/C(C)=C\COP(=O)([O-])OP(=O)([O-])[O-]
- dimethylallyl diphosphate (MNXM132; chebi:57623), C5H9O7P2, charge -3, SMILES CC(C)=CCOP(=O)([O-])OP(=O)([O-])[O-]
- isopentenyl diphosphate (MNXM83; chebi:128769), C5H9O7P2, charge -3, SMILES C=C(C)CCOP(=O)([O-])OP(=O)([O-])[O-]
EC numbers: 2.5.1.142 (nerylneryl diphosphate synthase); 2.5.1.28 (dimethylallylcistransferase); 2.5.1.92 ((2Z,6Z)-farnesyl diphosphate synthase)

The same reaction in each source database:
- KEGG R01659 (dimethylallyl-diphosphate:isopentenyl-diphosphate dimethylallylcistransferase): Dimethylallyl diphosphate + Isopentenyl diphosphate <=> Diphosphate + Neryl diphosphate
- MetaCyc DIMETHYLALLYLCISTRANSFERASE-RXN: prenyl diphosphate + 3-methylbut-3-en-1-yl diphosphate => neryl diphosphate + diphosphate
- Rhea 11328: isopentenyl diphosphate + dimethylallyl diphosphate = neryl diphosphate + diphosphate
- ModelSEED rxn01214 (Dimethylallyl-diphosphate:isopentenyl-diphosphate dimethylallylcistransferase; Dimethylallyl-diphosphate:isopentenyl-diphosphate; R01659; dimethylallyl-diphosphate:isopentenyl-diphosphate dimethylallylcistransferase; dimethylallylcistransferase; neryl-diphosphate synthase): Isopentenyldiphosphate + DMAPP = PPi + H+ + Neryl diphosphate
